Category: Anterior pituitary gland cells
Organism: Homo sapiens
Source: PanglaoDB, cell type

Members (34):
- AGA, ANGPT1, ASB4, CHGA, CPEB4, FGF10, FSHB, GH1, GMPPA, GNB3, GNRHR, HEPACAM2, IGSF1, INTS6L, LHB, MEST, NKTR, NKX2-1, NUCB2, PAX7, PCSK1, PITX1, PITX2, POMC, POU1F1, PRL, RAB27A, RAX, RCN3, SEZ6L2, SIX6, TBRG1, TMEM130, TSHB